Protein S-methyl-L-cysteine
KEGG compound C03800

Properties
  Formula: C5H8N2O2SR2

Reactions
  DNA containing 6-O-methylguanine + [Protein]-L-cysteine <=> Protein S-methyl-L-cysteine + DNA containing guanine (R04314, EC 2.1.1.63)

Comment
  Generic compound in reaction hierarchy

Cross-references
  PubChem: 6549
